MNXR111260: 3,5-xylenol methylhydroxylase

Reaction: NADH (MNXM10) + H(+) (MNXM1) + 3-methylphenol (MNXM2330) + O2 (MNXM735438) = 3-hydroxybenzyl alcohol (MNXM2785) + NAD(+) (MNXM8) + H2O (WATER)
Mass and charge balanced.
Compounds:
- NADH (MNXM10; chebi:57945), C21H27N7O14P2, charge -2, SMILES NC(=O)C1=CN([C@@H]2O[C@H](COP(=O)([O-])OP(=O)([O-])OC[C@H]3O[C@@H](N4C=NC5=C4N=CN=C5N)[C@H](O)[C@@H]3O)[C@@H](O)[C@H]2O)C=CC1
- H(+) (MNXM1; mnx:PROTON), H, charge 1, SMILES [H+]
- 3-methylphenol (MNXM2330; chebi:17231), C7H8O, charge 0, SMILES CC1=CC(O)=CC=C1
- O2 (MNXM735438; chebi:15379), O2, charge 0, SMILES O=O
- 3-hydroxybenzyl alcohol (MNXM2785; chebi:17069), C7H8O2, charge 0, SMILES OCC1=CC(O)=CC=C1
- NAD(+) (MNXM8; chebi:57540), C21H26N7O14P2, charge -1, SMILES NC(=O)C1=CC=C[N+]([C@@H]2O[C@H](COP(=O)([O-])OP(=O)([O-])OC[C@H]3O[C@@H](N4C=NC5=C4N=CN=C5N)[C@H](O)[C@@H]3O)[C@@H](O)[C@H]2O)=C1
- H2O (WATER; mnx:WATER), H2O, charge 0, SMILES [H]O[H]
EC numbers: 1.14.13; 1.14.13.-

The same reaction in each source database:
- KEGG R07665: 3-Cresol + Oxygen + NADH + H+ <=> 3-Hydroxybenzyl alcohol + NAD+ + H2O
- MetaCyc 3-5-XYLENOL-METHYLHYDROXYLASE-RXN (3,5-xylenol methylhydroxylase): 3-methylphenol + dioxygen + NADH + H+ => 3-hydroxybenzyl alcohol + NAD+ + H2O
- ModelSEED rxn07480 (R07665; 3,5-xylenol methylhydroxylase): NADH + O2 + H+ + m-Cresol = H2O + NAD + 3-Hydroxybenzyl alcohol
